Pathway: fatty acid biosynthesis
Organism: Staphylococcus aureus

Class: Lipid metabolism

Member: Malonyl CoA-acyl carrier protein transacylase, gene fabD, UniProt Q93QD4, EC 2.3.1.39
  holo-[ACP] + malonyl-CoA = malonyl-[ACP] + CoA [RHEA:41792]
Member: 3-oxoacyl-[acyl-carrier-protein] synthase 2, gene fabF, UniProt Q5TKS0, EC 2.3.1.179
  a fatty acyl-[ACP] + malonyl-[ACP] + H(+) = a 3-oxoacyl-[ACP] + holo-[ACP] + CO2 [RHEA:22836]
  (9Z)-hexadecenoyl-[ACP] + malonyl-[ACP] + H(+) = 3-oxo-(11Z)-octadecenoyl-[ACP] + holo-[ACP] + CO2 [RHEA:55040]
  Function: Involved in the type II fatty acid elongation cycle. Catalyzes the elongation of a wide range of acyl-ACP by the addition of two carbons from malonyl-ACP to an acyl acceptor. Can efficiently catalyze the conversion of palmitoleoyl-ACP (cis-hexadec-9-enoyl-ACP) to cis-vaccenoyl-ACP (cis-octadec-11-enoyl-ACP), an essential step in the thermal regulation of fatty acid composition.
  Evidence for the pathway: by similarity
